Data on one enzyme class from the literature (BRENDA)

Natural substrates and products:
- 3'-phosphoadenylylsulfate + alpha-D-glucosyl-1,6-alpha-D-glucosyl-1,6-alpha-D-glucosyl-1,3-1-O-alkyl-2-O-acylglycerol -> adenosine 3',5'-bisphosphate + 6-sulfo-alpha-D-glucosyl-1,6-alpha-D-glucosyl-1,6-alpha-D-glucosyl-1,3-1-O-alkyl-2-O-acylglycerol; Rattus norvegicus [Liau 1982]
- 3'-phosphoadenylylsulfate + alpha-D-glucosyl-1,6-alpha-D-glucosyl-1,6-alpha-D-glucosyl-1,3-1-O-alkyl-2-O-acylglycerol -> adenosine 3',5'-bisphosphate + 6-sulfo-alpha-D-glucosyl-1,6-alpha-D-glucosyl-1,6-alpha-D-glucosyl-1,3-1-O-alkyl-2-O-acylglycerol (biosynthesis of structural and secretory sulfolipids is catalyzed by 2 different isoenzymes); Rattus norvegicus [Slomiany 1983]

Substrates and products:
- 3'-phosphoadenylylsulfate + alpha-D-glucosyl-1,6-alpha-D-glucosyl-1,6-alpha-D-glucosyl-1,3-1-O-alkyl-2-O-acylglycerol -> adenosine 3',5'-bisphosphate + 6-sulfo-alpha-D-glucosyl-1,6-alpha-D-glucosyl-1,6-alpha-D-glucosyl-1,3-1-O-alkyl-2-O-acylglycerol; Rattus norvegicus [Slomiany 1983]
- 3'-phosphoadenylylsulfate + triglucosyl monoalkylglycerol -> ? (acceptor capacity is about 25% lower than that with triglucosyl monoalkylmonoacylglycerol); Rattus norvegicus [Liau 1982]

Metals and ions:
- Mg2+; Rattus norvegicus [Slomiany 1983]
- Mg2+ (sulfotransferase activity is stimulated by MgCl2); Rattus norvegicus [Liau 1982]
- Mn2+ (can replace Mg2+ to some extent); Rattus norvegicus [Liau 1982, Slomiany 1983]

Activators (+):
- NaF (requires F1- for maximal activity); Rattus norvegicus [Liau 1982, Slomiany 1983]
- Triton X-100; Rattus norvegicus [Liau 1982, Slomiany 1983]

Inhibitors (-):
- ADP; Rattus norvegicus [Liau 1982]
- ATP; Rattus norvegicus [Liau 1982]
- dithiothreitol; Rattus norvegicus [Liau 1982]

KM:
- 0.00085 mM for 3'-phosphoadenylylsulfate (pH 7.8, 37°C); Rattus norvegicus [Liau 1982]
- 0.001 mM for 3'-phosphoadenylylsulfate (pH 7.8, 37°C, submandibular gland); Rattus norvegicus [Slomiany 1983]
- 0.0012 mM for 3'-phosphoadenylylsulfate (pH 7.8, 37°C, parotid gland); Rattus norvegicus [Slomiany 1983]
- 0.0588 mM for alpha-D-glucosyl-1,6-alpha-D-glucosyl-1,6-alpha-D-glucosyl-1,3-1-O-alkyl-2-O-acylglycerol (pH 7.8, 37°C, triglucosyl monoalkylmonoacylglycerol, parotid gland); Rattus norvegicus [Slomiany 1983]
- 0.069 mM for alpha-D-glucosyl-1,6-alpha-D-glucosyl-1,6-alpha-D-glucosyl-1,3-1-O-alkyl-2-O-acylglycerol (pH 7.8, 37°C, triglucosyl monoalkylmonoacylglycerol); Rattus norvegicus [Liau 1982]
- 0.0784 mM for alpha-D-glucosyl-1,6-alpha-D-glucosyl-1,6-alpha-D-glucosyl-1,3-1-O-alkyl-2-O-acylglycerol (pH 7.8, 37°C, triglucosyl monoalkylmonoacylglycerol, submandibular gland); Rattus norvegicus [Slomiany 1983]

Specific activity:
- 0.00000685 µmol/min/mg (highest specific activity for synthesis of sulfated glyceroglucolipid in cytosol); Rattus norvegicus [Slomiany 1983]

Localisation:
- cytosol; Rattus norvegicus [Liau 1982]
- cytosol (sulfation of glyceroglucolipids); Rattus norvegicus [Slomiany 1983]
- microsome; Rattus norvegicus [Liau 1982]
- microsome (sulfation of glycosphingolipids); Rattus norvegicus [Slomiany 1983]
- mitochondrion; Rattus norvegicus [Liau 1982, Slomiany 1983]

Source tissue:
- gastric mucosa; Rattus norvegicus [Liau 1982]
- salivary gland (2 distinct sulfotransferase isoenzymes); Rattus norvegicus [Slomiany 1983]
- salivary gland (submandibular and parotid); Rattus norvegicus [Slomiany 1983]

pH optimum:
- 6.8 (microsomal isoenzyme); Rattus norvegicus [Slomiany 1983]
- 7.8; Rattus norvegicus [Liau 1982]
- 7.8 (cytosolic isoenzyme); Rattus norvegicus [Slomiany 1983]

pH range:
- 6-9 (about half-maximal activity at pH 6.0 and 9.0); Rattus norvegicus [Liau 1982]

Storage:
- -20°C, crude enzyme pellet fractions kept up to 85% of their activities for 2 weeks; Rattus norvegicus [Liau 1982]

Enzyme: EC 2.8.2.19: triglucosylalkylacylglycerol sulfotransferase.
Protein:
- Rattus norvegicus [Slomiany 1983]
- rat, Sprague-Dawley; Rattus norvegicus [Liau 1982]

References:
[Liau 1982] Liau, Y.H.; Zdebska, E.; Slomiany, A.; Slomiany, B.L. Biosynthesis in vitro of a sulfated triglucosyl monoalkylmonoacylglycerol by rat gastric mucosa (1982), J. Biol. Chem., 257, 12019-12023.
[Slomiany 1983] Slomiany, B.L.; Liau, Y.H.; Zdebska, E.; Murty, V.L.N.; Slomiany, A. Enzymatic sulfation of triglucosyl monoalkylmonoacylglycerol in rat salivary glands (1983), Biochem. Biophys. Res. Commun., 113, 817-824.